MLLT6: pathway-derived functional interactions
Reactome functional interaction network. Organism: Homo sapiens.

MLLT6 is acted on by [expression control] EP300, TCF7L2.